Transport systems of one family in the Transporter Classification Database (Recognized transporters of unknown biochemical mechanism).

Herpes virus (human betaherpesvirus 5) nuclear egress complex, consisting of core constituents, pUL50 (NEC2 with 398 aas and 2 TMSs at residues 70 - 90 and at the C-terminus of the protein; Q6SW81) and pUL53 (NEC1 with 376 aas and one TMS at residues 230 - 250; F5HFZ4). See the family description for details (Tillmanns et al. 2023).
Example: NEC2/NEC1 of human cytomegalovirus
Substrates: protein
Proteins: NEC2 (Q6SW81) - Nuclear egress protein 2 - Human cytomegalovirus (strain Merlin) (HHV-5) (Human herpesvirus 5) - 2 TMS - Host nucleus inner membrane / Single-pass membrane protein; NEC1 (F5HFZ4) - Nuclear egress protein 1 - Human cytomegalovirus (strain Merlin) (HHV-5) (Human herpesvirus 5) - 1 TMS

The nuclear egress complex (NEC), UL34/UL31. UL34 of 262 aas has one C-terminal TMS while UL31 of 271 aas has 0 TMSs (Paßvogel et al. 2013).
Example: NEC of Pseudorabies virus UL34 UL31 [Viruses]
Proteins: G3G8X8 - UL34 - Suid herpesvirus 1 (Pseudorabies virus) - 3 TMS; G3G955 - UL31 - Suid herpesvirus 1 (Pseudorabies virus)
Structures: 4Z3U, 5E8C, 5FKI

This is The Viral Nuclear Egress Complex (V-NEC) Family (TC 9.A.82).